Organism: Mus musculus
Source: TRRUST v2
Content: regulatory links found by sentence-based text mining and checked by hand

Repressed targets (4):
- Llgl1 (LLGL1 scribble cell polarity complex component): PMID 21773674
- Pcna (proliferating cell nuclear antigen): PMID 20097160
- Sgpp1 (sphingosine-1-phosphate phosphatase 1): PMID 15699330
- Smad6 (SMAD family member 6): PMID 20016939

Targets, direction not stated (3):
- Clec10a (C-type lectin domain family 10, member A): PMID 21773674
- Nkd2 (naked cuticle 2): PMID 17094106
- Spp1 (secreted phosphoprotein 1): PMID 10224145

Transcription factor: Hoxc8 (homeobox C8)
